ZC3H15: innate immunity interactions
Curated in InnateDB. Organism: Homo sapiens.

- RNF2 (RING1B) physically associates with ZC3H15 (physical association). coimmunoprecipitation, epithelial cell, prostate gland, PMID 24457600